RAD1 (SGD:S000005943)
Organism: Saccharomyces cerevisiae S288C
Type: Gene Ontology causal activity model

Annotated activities:
- RAD1 acts in mitotic recombination [mutant phenotype: PMID 3065620]
- RAD1 acts in double-strand break repair via single-strand annealing, removal of nonhomologous ends [mutant phenotype: PMID 7891718]
- RAD1 acts in nucleotide-excision repair [direct assay: PMID 7559571]
- RAD1 acts in removal of nonhomologous ends [mutant phenotype: PMID 1411547]
- RAD1 acts in DNA amplification [mutant phenotype: PMID 23271978]
- RAD1 acts in meiotic mismatch repair [mutant phenotype: PMID 11514439]
- RAD1 has single-stranded DNA binding [direct assay: PMID 8253764]
Other statements:
- RAD1 (contributes to single-stranded DNA endonuclease activity) [direct assay: PMID 8253764]
- RAD1 (located in nucleus) [direct assay: PMID 9852079]
- RAD1 (part of nucleotide-excision repair factor 1 complex) [physical interaction: PMID 8621533]